HNRNPLL
Organism: Homo sapiens
Identifier: Q8WVV9
Protein name: Heterogeneous nuclear ribonucleoprotein L-like

Regulation collected from pathway and interaction resources:
1. AR (Androgen receptor) regulates transcription of HNRNPLL [HTRIdb; PMID 20610535]
2. FOXP3 (Forkhead box protein P3) regulates transcription of HNRNPLL [HTRIdb; PMID 20554955]
3. Binding partners, no direction known: DDX39B [HINT, HPRD, SPIKE; PMID 26871637, 14667819, 16713569]; HNRNPK [HINT, HuRI, IntAct; PMID 26871637, 25416956, 29892012, 32296183]; HNRNPLL [HINT, HPRD; PMID 34750379, 14667819]; MDFI [HINT, IntAct; PMID 26871637, 21516116, 25416956]; PCBP1 [HPRD, SPIKE; PMID 16713569]; QKI [HINT, IntAct; PMID 33961781, 34133714, 25416956]

Intercellular roles and location: intracellular